Caption: Completion of the 6-hydroxymethyl-dihydropterin diphosphate biosynthesis I and the tetrahydrofolate biosynthesis pathways in E. siliculosus via the combination of annotation (yellow), orthology (green) and gap-filling (blue). The dihydrofolate compound with the dotted line is an instance of the dihydrofolate-glu-n class, following MetaCyc classes ontology structure. The class compound is the original reactant of the dihydrofolatereduct-rxn reaction retrieved with annotation, whereas the previous reaction of the pathway (dihydrofolatesynth-rxn) produces the instance dihydrofolate. Hence the gap-filling step that, using an extended version of MetaCyc, selects an instantiated version of dihydrofolatesynth-rxn that consumes the instance dihydrofolate.
Paper: Traceability, reproducibility and wiki-exploration for “à-la-carte” reconstructions of genome-scale metabolic models. Méziane Aite, et al. PLoS Comput Biol. 2018 May;14(5):e1006146. PMC5988327, F4
Pathway figure: Traceability, reproducibility and wiki-exploration for “à-la-carte” reconstructions of genome-scale metabolic models
